Pathway figure: VHL in clear-cell renal cell carcinoma and its relation to targeted therapy
Paper: The role of VHL in clear-cell renal cell carcinoma and its relation to targeted therapy. Peter E. Clark. Kidney Int. ;76(9):939-945. PMC2963106, F2
Text mining of the figure suggests these Homo sapiens genes: MTOR, EPO, BNIP3, EGFR, MAPKAPK2, MAPKAPK3
Text mining of the figure suggests these Mus musculus genes: Mtor, Epo, Bnip3, Egfr, ras, Mapkapk2, Mapkapk3

Caption: Binding of the HIFα–HIFβ heterodimer to the HRE in the promoter region results in transcriptional upregulation of genes important to the cell’s response to hypoxia. These include vascular endothelial growth factor (VEGF), platelet-derived growth factor (PDGF), transforming growth factor alpha (TGFα), carbonic anhydrase IX (CA-IX), erythropoietin (EPO), glucose transporter 1 (GLUT-1), and BCL2/adenovirus E1B 19 kDa-interacting protein 3 (BNIP3). Binding of ligands, such as VEGF, to their respective cell surface receptors, such as VEGFR, leads to tyrosine phosphorylation of the receptor and subsequent downstream signaling through several kinase-dependent pathways, such as the PI3K–Akt–mTOR pathway and the RAS–RAF–MEK–ERK pathway. Note that mTOR leads to upregulation of basal levels of HIFα. Also shown within these pathways is a subset of the known therapeutic target sites for the monoclonal antibody to VEGF (bevacizumab), the tyrosine kinase inhibitors (sorafenib and sunitinib), and the mTOR inhibitors (temsirolimus and everolimus). AKT, protein kinase B; HIFα, hypoxia-inducible factor alpha; HIFβ, hypoxia-inducible factor beta; HRE, hypoxia response element; mTOR, mammalian target of rapamycin; PI3K, phosphatidylinositol-3 kinase.
